Reaction: hexadecanoyl-CoA + 2 H(+) + 2 NADPH = hexadecan-1-ol + 2 NADP(+) + CoA
Mass and charge balanced.
Compounds:
- hexadecanoyl-CoA (MNXM1106160; chebi:57379), C37H62N7O17P3S, charge -4, SMILES CCCCCCCCCCCCCCCC(=O)SCCNC(=O)CCNC(=O)[C@H](O)C(C)(C)COP(=O)([O-])OP(=O)([O-])OC[C@H]1O[C@@H](N2C=NC3=C2N=CN=C3N)[C@H](O)[C@@H]1OP(=O)([O-])[O-]
- H(+) (MNXM1; mnx:PROTON), H, charge 1, SMILES [H+]
- NADPH (MNXM738702; chebi:57783), C21H26N7O17P3, charge -4, SMILES NC(=O)C1=CN([C@@H]2O[C@H](COP(=O)([O-])OP(=O)([O-])OC[C@H]3O[C@@H](N4C=NC5=C4N=CN=C5N)[C@H](OP(=O)([O-])[O-])[C@@H]3O)[C@@H](O)[C@H]2O)C=CC1
- hexadecan-1-ol (MNXM1370881; chebi:16125), C16H34O, charge 0, SMILES CCCCCCCCCCCCCCCCO
- NADP(+) (MNXM5; chebi:58349), C21H25N7O17P3, charge -3, SMILES NC(=O)C1=CC=C[N+]([C@@H]2O[C@H](COP(=O)([O-])OP(=O)([O-])OC[C@H]3O[C@@H](N4C=NC5=C4N=CN=C5N)[C@H](OP(=O)([O-])[O-])[C@@H]3O)[C@@H](O)[C@H]2O)=C1
- CoA (MNXM727276; chebi:57287), C21H32N7O16P3S, charge -4, SMILES CC(C)(COP(=O)([O-])OP(=O)([O-])OC[C@H]1O[C@@H](N2C=NC3=C2N=CN=C3N)[C@H](O)[C@@H]1OP(=O)([O-])[O-])[C@@H](O)C(=O)NCCC(=O)NCCS

The same reaction in each source database:
- MetaCyc: palmitoyl-CoA + 2 NADPH + 2 H+ => 1-hexadecanol + coenzyme A + 2 NADP+
- Rhea: hexadecanoyl-CoA + 2 NADPH + 2 H(+) = hexadecan-1-ol + 2 NADP(+) + CoA
- ModelSEED: 2 NADPH + 2 H+ + Palmitoyl-CoA = 2 NADP + CoA + Hexadecanol
- VMH: 2 h + Palmitoyl-CoA (n-C16:0CoA) + 2 Nicotinamide adenine dinucleotide phosphate - reduced => Coenzyme A + 2 Nicotinamide adenine dinucleotide phosphate + Hexadecanol

Names: alcohol-forming fatty acyl-CoA reductase (NADPH)
EC numbers: 1.2.1.84 (alcohol-forming fatty acyl-CoA reductase (NADPH))
Source identifiers: MetaCyc RXN-17743, Rhea 36315, ModelSEED rxn48296, VMH HMR_0703
MetaNetX MNXR121134
